Protein complexes predicted from mass spectrometry experiments, hu.MAP 3.0, confidence level 6 of 6 (1 is the highest)
Organism: Homo sapiens
Each line gives the genes, then the name.

KLRC4, CD9, MPV17L2 -> Complex 13082.1
ACADL, FAM161B, POLM, ACAD8 -> Complex 13083.1
UPK1A, OPLAH, ALDH1A1 -> Complex 13084.1
POTEB, POTEB3, POTEC, Q86YR6, NME8, RBM15B, CEP83 -> Complex 13085.1
PAX3, SPIN4, SPIN3, YRDC, UBR7, SPIN2B, SPINDOC, ARHGAP39, RPS6KB2, CGGBP1, SPIN1 -> Complex 13086.1
CASTOR2, SEC31A, SESN2, WDR24, MIOS -> Complex 13087.1
Q7Z4U5, RIOX2 -> Complex 13088.1
TSHB, GRB14, KNDC1, EPDR1, PCDHGC5 -> Complex 13089.1
SDC3, RPS4Y1 -> Complex 13090.1
DUT, RASSF6, KDM3A -> Complex 13091.1
NCR1, F3, FCRL2 -> Complex 13092.1
FAM47A, LAIR1, ABCC2 -> Complex 13093.1
ETS1, ROBO3, SPTBN4 -> Complex 13094.1
DIAPH2, ZNF821, S100A6, TRADD, CDCA7L -> Complex 13095.1
ANO9, CRYZL1, IL6R, ANO4, PPP1R21, GATD1, TCP10L, TBCK, FERRY3 -> Complex 13096.1
ASGR2, WARS1, PTGS2, SMIM5, LMAN2L, TENM3, PCDH10 -> Complex 13097.1
DVL1, DVL2, NXN, CGB2, DVL3 -> Complex 13098.1
STUM, MIMS2 -> Complex 13099.1
PTGS1, LRP8, FJX1, FAM20C -> Complex 13100.1
RAB38, OCIAD2, GPR155, PLEKHB2, PGPEP1 -> Complex 13101.1
UPK3BL2, IL18RAP, PIGA, FAM209A, COX4I2 -> Complex 13102.1
C11orf58, KLK3, GSTP1, PRTN3, TMEM69, C1orf174, ADAMTS14, TACO1, TPK1, EGLN3 -> Complex 13103.1
COL2A1, OSCAR -> Complex 13104.1
GNAT3, RGS12, RGS14, GNG7, GNAI3, GNAO1, GNB3, GNAT2, GNA11, SRI, GNAQ, GNG4, GNG10, GNG2, GNG11, GNB1, GNAI1, GNGT1, GNG3, GNG5, GNA12, GNA13, PGS1, OTUD3, ANKRD13B, GNB4, RIC8A -> Complex 13105.1
PFKFB1, PFKFB4 -> Complex 13106.1
FCN1, NUDT18, C8orf58 -> Complex 13107.1
HNRNPL, XTBD1, QKI -> Complex 13108.1
FABP1, TRAT1, HYCC2, GNPNAT1, CIMIP5 -> Complex 13109.1
RFPL4A, FAM90A26, BRD4, BRD3, FAM90A1, MTMR14, KDM5B -> Complex 13110.1
ADGRL1, SLC34A2, SLC4A2, GP9, CUX1, SLC6A9, CD47, ST3GAL1, ITPRIPL2, TMEM63B, ANO5, SCD5, SLC30A7, ZDHHC12, PCNX3, PCDH10 -> Complex 13111.1
KLK8, SLC25A29, SEMA4A -> Complex 13112.1
AKR1A1, AKR1B1, MAP4K5 -> Complex 13113.1
ECSCR, GALNT10, DNAJC22, SEMA3G -> Complex 13114.1
ZNF528, ZNF467, ZFP30 -> Complex 13115.1
CRYGD, IL10, EMCN, PTPN22, GDA -> Complex 13116.1
PCDHGA12, LTBP1, NPAP1, PCDHB14, PCDHGA9, PCDHGA8, PCDHGA7, PCDHGA4, PCDHGA3, PCDHGA10, PCDHA9, PCDHA11 -> Complex 13117.1
ASS1, ECSCR, VMA21, ATP6V0A4 -> Complex 13118.1
SYT5, TRIM23, KLF5, MYLIP, IVNS1ABP -> Complex 13119.1
KRCC1, ZNF586, GTF2IRD1 -> Complex 13120.1
PCSK1, GALP, B4GALT6 -> Complex 13121.1
